pcdh18b (ZFIN:ZDB-GENE-080804-1)
Organism: Danio rerio
Type: Gene Ontology causal activity model

Annotated activities:
- pcdh18b acts causally upstream of or within neuron projection morphogenesis [PMID 24371087]
- pcdh18b has protein binding; input nckap1 [PMID 24371087]